Neutrophil Extracellular Traps in Cardiovascular and Aortic Disease: A Narrative Review on Molecular Mechanisms and Therapeutic Targeting
Neutrophil Extracellular Traps in Cardiovascular and Aortic Disease: A Narrative Review on Molecular Mechanisms and Therapeutic Targeting. Nahla Ibrahim, et al. Int J Mol Sci. 2024 Apr;25(7):3983. PMC11012109, F3

Summary of upstream and downstream inhibition of neutrophil extracellular trap (NET) formation as tested in preclinical models of cardiovascular disease. Upstream inhibitors act by disrupting the NET formation process. These include Cl-amidine [,], GSK484 [,,], and YW3-56 [], which inhibit peptidylarginine deiminase 4 (PADI4), thus preventing histone citrullination and NET release. Inhibitors of the NADPH oxidase 2 (Nox2) pathway, such as diphenyleneiodonium chloride (DPI) [], GSK2795039 [], and Nox2ds-tat [], block ROS generation and subsequent granule release, which is essential for chromatin decondensation. Sivelestat [] and low-molecular weight heparin (LMWH) [] target neutrophil elastase (NE) and the release of the granular components. Downstream inhibition focuses on the products of formed NETs. DNase 1 cleaves extracellular DNA, and heparin dismantles NETs and reduces histone-induced platelet aggregation. The histone inhibitory peptide HIPe [] binds to the N-terminus of histone H4, preventing its lytic interactions with smooth muscle cells.

Candidate Homo sapiens genes, from OCR of the figure and alias matching: ELK3, EPHB1, SLC6A2, PADI4, MPO, DNASE1, CYBB, H1-0, H1-1, H1-2, H1-3, H1-4, H1-5, H1-6, H1-7, H1-8, H1-10, H2AB1, H2AJ, H2AZ2, H2AX, MACROH2A1, MACROH2A2, H2AZ1, H2AC1, H2AC6, H2AC7, H2AC12, H2AC14, H2AC21, H2AC20, H2AC25, H2BC1, H2BC3, H2BC5, H2BC9, H2BC11, H2BC12, H2BC13, H2BC14, H2BC15, H2BC17, H2BC18, H2BC19P, H2BC20P, H2BC21, H2BC26, H2BC12L, H2BW2, H2BW1, H3-4, H3-5, H4C7
